Organism: Salmonella agona (strain SL483)

Sub-pathway: XMP from xanthine
Step 1 of 1: Xanthine-guanine phosphoribosyltransferase, gene gpt (SeAg_B0351), UniProt B5EWK0, EC 2.4.2.-, 2.4.2.22
  guanine + 5-phospho-alpha-D-ribose 1-diphosphate => GMP + diphosphate [RHEA:25424]
  xanthine + 5-phospho-alpha-D-ribose 1-diphosphate => XMP + diphosphate [RHEA:10800]
  hypoxanthine + 5-phospho-alpha-D-ribose 1-diphosphate => IMP + diphosphate [RHEA:17973]
  Cofactors: Mg(2+)
  Location: Cell inner membrane; Peripheral membrane protein
  Evidence for the pathway: by sequence model

Pathway: XMP biosynthesis via salvage pathway (purine metabolism) in Salmonella agona (strain SL483).
